Equation: a (2S)-2-hydroxycarboxylate + NADP(+) = a 2-oxocarboxylate + NADPH + H(+)
Left side:
- a (2S)-2-hydroxycarboxylate [(2S)-2-hydroxy monocarboxylic acid anion]: CHEBI:58123; formula C2H2O3R, charge -1; SMILES *[C@H](O)C(=O)[O-]
- NADP(+) [NADP(3−)]: CHEBI:58349; formula C21H25N7O17P3, charge -3; SMILES NC(=O)c1ccc[n+]([C@@H]2O[C@H](COP(=O)([O-])OP(=O)([O-])OC[C@H]3O[C@@H](n4cnc5c(N)ncnc54)[C@H](OP(=O)([O-])[O-])[C@@H]3O)[C@@H](O)[C@H]2O)c1
Right side:
- a 2-oxocarboxylate [2-oxo monocarboxylic acid anion]: CHEBI:35179; formula C2O3R, charge -1; SMILES [1*]C(=O)C(=O)[O-]
- NADPH [NADPH(4−)]: CHEBI:57783; formula C21H26N7O17P3, charge -4; SMILES NC(=O)C1=CN([C@@H]2O[C@H](COP(=O)([O-])OP(=O)([O-])OC[C@H]3O[C@@H](n4cnc5c(N)ncnc54)[C@H](OP(=O)([O-])[O-])[C@@H]3O)[C@@H](O)[C@H]2O)C=CC1
- H(+) [hydron]: CHEBI:15378; formula H, charge 1; SMILES [H+]
Reaction SMILES (left to right): *[C@H](O)C(=O)[O-].NC(=O)C1=CC=C[N+]([C@@H]2O[C@H](COP(=O)([O-])OP(=O)([O-])OC[C@H]3O[C@@H](N4C=NC5=C4N=CN=C5N)[C@H](OP(=O)([O-])[O-])[C@@H]3O)[C@@H](O)[C@H]2O)=C1>>[1*]C(=O)C(=O)[O-].NC(=O)C1=CN([C@@H]2O[C@H](COP(=O)([O-])OP(=O)([O-])OC[C@H]3O[C@@H](N4C=NC5=C4N=CN=C5N)[C@H](OP(=O)([O-])[O-])[C@@H]3O)[C@@H](O)[C@H]2O)C=CC1.[H+]
Status: approved, chemically balanced.
Specific form of: a secondary alcohol + NADP(+) = a ketone + NADPH + H(+) (RHEA:19257)
General form of 1 reaction(s):
- (S)-malate + NADP(+) = oxaloacetate + NADPH + H(+) (RHEA:10824)

Enzymes curated in Swiss-Prot (1 proteins, 1 organisms):
- Methanocaldococcus jannaschii (strain ATCC 43067 / DSM 2661 / JAL-1 / JCM 10045 / NBRC 100440) (Methanococcus jannaschii): mdh (Q60176; experimental; PMID:10850983, PMID:10998181, PMID:19555779)

Literature: PMID:10850983, PMID:10998181, PMID:11292347, PMID:19555779

Enzyme classification: EC 1.1.1.375, L-2-hydroxycarboxylate dehydrogenase [NAD(P)(+)]
Gene Ontology function: GO:0004090 carbonyl reductase (NADPH) activity
Cross-references: MetaCyc RXN-15632; KEGG R10786
Rhea entry RHEA:42768.
